Drug: Alprenolol (INN)
KEGG drug D07156

Properties:
Formula: C15H23NO2
Exact mass: 249.1729
Mol weight: 249.35

Efficacy:
Antiarrhythmic, beta-Adrenergic receptor antagonist

Targets:
ADRB

Pathways of the targets:
Neuroactive ligand-receptor interaction (hsa04080)
Adrenergic signaling in cardiomyocytes (hsa04261)

Metabolism:
Enzyme: CYP2D6

Class:
Cardiovascular agent
DG01466  Adrenergic receptor antagonist
DG01464  beta-Adrenergic receptor antagonist (Beta blocker)
DG01653  Antiarrhythmics
DG01806  Class II antiarrhythmic agent
Metabolizing enzyme substrate
DG01644  CYP2D6 substrate

Classification:
Anatomical Therapeutic Chemical (ATC) classification > C CARDIOVASCULAR SYSTEM > C07 BETA BLOCKING AGENTS > C07A BETA BLOCKING AGENTS > C07AA Beta blocking agents, non-selective > C07AA01 Alprenolol
Drug groups > Cardiovascular agent > DG01466  Adrenergic receptor antagonist > DG01464  beta-Adrenergic receptor antagonist (Beta blocker) > DG00303  Alprenolol
Drug groups > Cardiovascular agent > DG01653  Antiarrhythmics > DG01806  Class II antiarrhythmic agent > DG00303  Alprenolol
Drug groups > Metabolizing enzyme substrate > DG01644  CYP2D6 substrate > DG00303  Alprenolol
Target-based classification of drugs > G Protein-coupled receptors > Rhodopsin family > Adrenaline > ADRB
Drug metabolizing enzymes and transporters [br08309.html] > Drug metabolizing enzymes

Comment:
Propranolol derivative
ATC code: C07AA01
Chemical structure group: DG00303

Cross-references:
CAS: 13655-52-2
PubChem: 51091495
ChEBI: 51211
LigandBox: D07156
NIKKAJI: J8.133G
